A 443654
Rattus norvegicus, Comparative Toxicogenomics Database, MeSH C504035

Interactions in context:
- A 443654 inhibits the reaction [INS1 protein results in increased expression of MIR122 mRNA] (PMID 23920219)
- A 443654 inhibits the reaction [INS1 protein results in increased expression of MIR132 mRNA] (PMID 23920219)
- A 443654 inhibits the reaction [INS1 protein results in increased expression of MIR212 mRNA] (PMID 23920219)
